Olfr597 (MGI:MGI:3030431)
Organism: Mus musculus
Type: Gene Ontology causal activity model

Annotated activities:
- Or52ab2 acts causally upstream of or within sensory perception of smell [PMID 14611657]
- Or52ab2 acts causally upstream of or within G protein-coupled receptor signaling pathway [PMID 14611657]
- Or52ab2 has olfactory receptor activity [PMID 14611657]
Other statements:
- Or52ab2 (located in membrane) [PMID 14611657]